MNXR185792: reaction in the MetaNetX namespace

Reaction: 3 malonyl-CoA (MNXM1106093) + 5 NADPH (MNXM738702) + O-(S-eicosanoylpantetheine-4'-phosphoryl)-L-serine residue (MNXM8318) = 5 CO2 (MNXM13) + O-(S-C32-carboxyphthiodiolenoneylpantetheine-4'-phosphoryl)-L-serine residue (MNXM164631) + 5 NADP(+) (MNXM5) + 5 CoA (MNXM727276) + 2 H2O (WATER)
Not balanced or not checked.
Compounds:
- malonyl-CoA (MNXM1106093; chebi:57384), C24H33N7O19P3S, charge -5, SMILES CC(C)(COP(=O)([O-])OP(=O)([O-])OC[C@H]1O[C@@H](N2C=NC3=C2N=CN=C3N)[C@H](O)[C@@H]1OP(=O)([O-])[O-])[C@@H](O)C(=O)NCCC(=O)NCCSC(=O)CC(=O)[O-]
- NADPH (MNXM738702; chebi:57783), C21H26N7O17P3, charge -4, SMILES NC(=O)C1=CN([C@@H]2O[C@H](COP(=O)([O-])OP(=O)([O-])OC[C@H]3O[C@@H](N4C=NC5=C4N=CN=C5N)[C@H](OP(=O)([O-])[O-])[C@@H]3O)[C@@H](O)[C@H]2O)C=CC1
- O-(S-eicosanoylpantetheine-4'-phosphoryl)-L-serine residue (MNXM8318; chebi:87848), C34H63N3O9PS*2, charge -1, SMILES [*]N[C@@H](COP(=O)([O-])OCC(C)(C)[C@@H](O)C(=O)NCCC(=O)NCCSC(=O)CCCCCCCCCCCCCCCCCCC)C([*])=O
- CO2 (MNXM13; chebi:16526), CO2, charge 0, SMILES O=C=O
- O-(S-C32-carboxyphthiodiolenoneylpantetheine-4'-phosphoryl)-L-serine residue (MNXM164631; chebi:142236), C46H83N3O12PS*2, charge -1, SMILES [*]N[C@@H](COP(=O)([O-])OCC(C)(C)[C@@H](O)C(=O)NCCC(=O)NCCSC(=O)C(C)C(=O)/C(C)=C/CCC[C@@H](O)C[C@H](O)CCCCCCCCCCCCCCCCCCC)C([*])=O
- NADP(+) (MNXM5; chebi:58349), C21H25N7O17P3, charge -3, SMILES NC(=O)C1=CC=C[N+]([C@@H]2O[C@H](COP(=O)([O-])OP(=O)([O-])OC[C@H]3O[C@@H](N4C=NC5=C4N=CN=C5N)[C@H](OP(=O)([O-])[O-])[C@@H]3O)[C@@H](O)[C@H]2O)=C1
- CoA (MNXM727276; chebi:57287), C21H32N7O16P3S, charge -4, SMILES CC(C)(COP(=O)([O-])OP(=O)([O-])OC[C@H]1O[C@@H](N2C=NC3=C2N=CN=C3N)[C@H](O)[C@@H]1OP(=O)([O-])[O-])[C@@H](O)C(=O)NCCC(=O)NCCS
- H2O (WATER; mnx:WATER), H2O, charge 0, SMILES [H]O[H]

The same reaction in each source database:
- ModelSEED rxn44555: 5 NADPH + 10 H+ + 3 Malonyl-CoA + Arachidoyl-ACPs = 2 H2O + 5 NADP + 5 CoA + 5 CO2 + C32-carboxyphthiodiolenone-PpsAE
